pre-heme d1 (cpd34742) in ModelSEED biochemistry

formula C34H28FeN4O10, charge -4, mass 708.463; SMILES CC1=C(CCC(=O)[O-])C2=Cc3c(CCC(=O)[O-])c(C)c4[n]3[Fe-2]35[N]6C(=CC7=[N+]3C(=C4)C(=O)[C@]7(C)CC(=O)[O-])C(=O)[C@](C)(CC(=O)[O-])C6=CC1=[N+]25; InChIKey GGXYCHFGFMSBLV-QKTWAQSNSA-J

MetaCyc CPD-17069

Formed in:
- 2 H2O + 2 S-Adenosyl-L-methionine + 12,18-didecarboxysiroheme <=> 2 L-Methionine + 2 H+ + 2 Propionate + 2 5'-Deoxyadenosine + pre-heme d1 (rxn46806)
Consumed in:
- Acceptor + pre-heme d1 <=> Donor-H2 + ferroheme d1 (rxn46557)